Organism: Chlamydophila pneumoniae CWL029
Source: CollecTF

Repressed targets (2):
Operon CPn0192 to CPn0191
  - CPn0192: site ATTGCATAAATATGATTT at NC_000922.1:232666-232683, EMSA, In-vitro transcription, PMID 16428395; site TATAAATAAATATGCATA at NC_000922.1:232645-232662, EMSA, In-vitro transcription, PMID 16428395
  - CPn0191

Regulon: ArgR regulon
Regulator gene: Q9Z8Z1
